Pathway figure: Schematic EGFR signaling pathway
Paper: Evaluation of epidermal growth factor receptor signaling effects in gastric cancer cell lines by detailed motility-focused phenotypic characterization linked with molecular analysis. Simone Keller, et al. BMC Cancer. 2017;17:845. PMC5729506, F8
Candidate Homo sapiens genes, from OCR of the figure and alias matching: EGF, MTOR, CTNNB1
Candidate Mus musculus genes, from OCR of the figure and alias matching: Egf, ras, Mtor, Ctnnb1

Caption: Schematic EGFR signaling pathway. EGFR and the main downstream signaling molecules that were analyzed in this study by proteome profiler and/or Western blot analyses are shown
